Organism: Campylobacter jejuni subsp. doylei (strain ATCC BAA-1458 / RM4099 / 269.97)

Member: tRNA (guanine-N(7)-)-methyltransferase, gene trmB (JJD26997_0447), UniProt A7H2A2, EC 2.1.1.33
  guanosine(46) in tRNA + S-adenosyl-L-methionine = N(7)-methylguanosine(46) in tRNA + S-adenosyl-L-homocysteine [RHEA:42708]
  Function: Catalyzes the formation of N(7)-methylguanine at position 46 (m7G46) in tRNA.
  Evidence for the pathway: by sequence model

Pathway: N(7)-methylguanine-tRNA biosynthesis (trna modification) in Campylobacter jejuni subsp. doylei (strain ATCC BAA-1458 / RM4099 / 269.97).
